# cysteine proteinase
KEGG ortholog K13968
Symbol: CP112

[Pathways]
* Amoebiasis (map05146)

[References]
* Garcia-Rivera G et al. Entamoeba histolytica : a novel cysteine protease and an adhesin form the 112 kDa surface protein. Mol Microbiol 33:556-68 (1999) PMID:10417646
